Data on one enzyme class from the literature (BRENDA)

Yan, X.; Fan, Y.; Wei, W.; Wang, P.; Liu, Q.; Wei, Y.; Zhang, L.; Zhao, G.; Yue, J.; Zhou, Z. Production of bioactive ginsenoside compound K in metabolically engineered yeast (2014), Cell Res., 24, 770-773 .
Organisms: Panax ginseng
Substrates and products: the enzyme does not glucosylate (20R)-protopanaxadiol; UDP-alpha-D-glucose + (20S)-protopanaxadiol -> UDP + ginsenoside C-K; UDP-alpha-D-glucose + dammarenediol II -> UDP + 20S-O-beta-(D-glucosyl)-dammarenediol II (preferred substrate); UDP-alpha-D-glucose + ginsenoside Rg3 -> UDP + ginsenoside Rd; UDP-alpha-D-glucose + ginsenoside Rh2 -> UDP + ginsenoside F2
Cloning: expressed in Saccharomyces cerevisiae strain AK1

Wei, W.; Wang, P.; Wei, Y.; Liu, Q.; Yang, C.; Zhao, G.; Yue, J.; Yan, X.; Zhou, Z. Characterization of Panax ginseng UDP-glycosyltransferases catalyzing protopanaxatriol and biosyntheses of bioactive ginsenosides F1 and Rh1 in metabolically engineered yeasts (2015), Mol. Plant, 8, 1412-1424 .
Organisms: Panax ginseng
Natural substrates and products: UDP-alpha-D-glucose + (20S)-protopanaxadiol -> UDP + ginsenoside C-K
Substrates and products: isoforms UGTPg102 and UGTPg103 have no detectable activity on (20S)-protopanaxatriol; UDP-alpha-D-glucose + (20S)-protopanaxadiol -> UDP + ginsenoside C-K (the reaction is catalyzed by the enzyme isoform UGTPg1); UDP-alpha-D-glucose + (20S)-protopanaxatriol -> UDP + ginsenoside F1 (the reaction is catalyzed by the enzyme isoform UGTPg1); UDP-alpha-D-glucose + ginsenoside Rg3 -> UDP + ginsenoside Rd (the reaction is catalyzed by the enzyme isoform UGTPg1); UDP-alpha-D-glucose + ginsenoside Rh2 -> UDP + ginsenoside F2 (the reaction is catalyzed by the enzyme isoform UGTPg1)
KM: 0.104 mM for (20S)-protopanaxadiol (isoform UGTPg1, at pH 8.0 and 35°C)
kcat: 17.9 s-1 for (20S)-protopanaxadiol (isoform UGTPg1, at pH 8.0 and 35°C)
kcat/KM: 170 mM-1 s-1 for (20S)-protopanaxadiol (isoform UGTPg1, at pH 8.0 and 35°C)
Variants: A40S (the mutant of isoform UGTPg1 shows about wild type activity towards (20S)-protopanaxatriol); F85L (the mutant of isoform UGTPg1 shows about wild type activity towards (20S)-protopanaxatriol); H144Y (the mutant of isoform UGTPg1 is inactive towards (20S)-protopanaxatriol); L38F (the mutant of isoform UGTPg1 shows about wild type activity towards (20S)-protopanaxatriol); Q388H (the mutant of isoform UGTPg1 shows about wild type activity towards (20S)-protopanaxatriol); T134I (the mutant of isoform UGTPg1 shows about wild type activity towards (20S)-protopanaxatriol); T142A (the mutant of isoform UGTPg103 is inactive towards (20S)-protopanaxatriol); T142A/S186L (the mutant of isoform UGTPg103 is inactive towards (20S)-protopanaxatriol); T142A/S186L/R338G (the mutant of isoform UGTPg103 has activity to glycosylate the C6-OH of (20S)-protopanaxatriol)
Cloning: expressed in Escherichia coli BL21(DE3) cells

Enzyme: EC 2.4.1.363: ginsenoside 20-O-glucosyltransferase.
Synonyms: UGT, UGT71A27, UGTPg1, UGTPg102, UGTPg103, uridine diphosphate glycosyltransferase
BRENDA pathways: ginsenoside metabolism
MetaCyc pathways: ginsenosides biosynthesis
Yan 2014, Names used: UGTPg1
Wei 2015, Names used: UGT; UGTPg1; UGTPg1 (isoform); UGTPg102 (isoform); UGTPg103 (isoform); uridine diphosphate glycosyltransferase